MECP2 regulates transcription of genes involved in GABA signaling

Organism: Homo sapiens
Source: Reactome R-HSA-9022927

MECP2 regulates expression of several genes involved in GABA (gamma-aminobutyric acid) signaling. Transcription of GAD1 (GAD67) and GAD2 (GAD65) genes is directly positively regulated by MECP2. GAD1 and GAD2 are components of the glutamic acid decarboxylase complex involved in production of the neurotransmitter GABA. Mice lacking Mecp2 from GABA-releasing neurons have decreased GABA levels and exhibit multiple Rett syndrome features (Chao et al. 2010).
Mecp2 deletion in mouse GABAergic parvalbumin-expressing (PV) cells, cortical interneurons playing a key role in visual experience-induced ocular dominance plasticity, does not result in Rett-like phenotype, other than defects in motor coordination and motor learning. While functions of the visual cortex are preserved in mice lacking Mecp2 in GABAergic PV cells, the visual input-induced spiking responses are decreased. Mecp2 loss impairs maturation of membrane functions of cortical GABAergic PV cells. Mecp2 may be needed for PV cell-mediated cortical GABA inhibition. Mecp2-deficient cortical PV cells show reduced mRNA levels of several genes involved in GABA signaling, such as Parvalbumin, Gad2, Calretinin, Gabra1 and Gabra2, as well as reduced levels of Glu3, a glutamate receptor subunit, and Kv3.1, a potassium channel (He et al. 2014).
References, PMID: 25297674, 21068835

Parent pathway: Transcriptional Regulation by MECP2

Steps in order:

Step 1: MECP2 binds GAD2 gene promoter
MECP2 + GAD2 gene => MECP2:GAD2 gene
Compartment: nucleoplasm
Based on studies in mice, MECP2 directly binds the promoter region of the GAD2 (GAD65) gene, encoding glutamate decarboxylase 2, an enzyme involved in GABA synthesis (Chao et al. 2010).
Where:
  MECP2 = any of MECP2A, MECP2B
  MECP2:GAD2 gene = complex of MECP2, GAD2 gene
References, PMID: 21068835
Followed by: step 2

Step 2: GAD2 gene expression is stimulated by MECP2
GAD2 gene [nucleoplasm] => PXLP-K396-GAD2 [clathrin-sculpted gamma-aminobutyric acid transport vesicle membrane]
Activated by: MECP2:GAD2 gene [nucleoplasm] (active unit: MECP2)
Based on studies in mice, MECP2 stimulates transcription of the GAD2 (GAD65) gene, encoding glutamate decarboxylase 2, an enzyme involved in GABA synthesis (Chao et al. 2010, He et al. 2014).
Where:
  PXLP-K396-GAD2: with N6-pyridoxal phosphate-L-lysine at 396
References, PMID: 25297674, 21068835

Step 3: MECP2 binds GAD1 gene promoter
MECP2 + GAD1 gene => MECP2:GAD1 gene
Compartment: nucleoplasm
Based on studies in mice, MECP2 directly binds the promoter region of the GAD1 (GAD67) gene, encoding glutamate decarboxylase 1, an enzyme involved in GABA synthesis (Chao et al. 2010).
Where:
  MECP2:GAD1 gene = complex of MECP2, GAD1 gene
References, PMID: 21068835
Followed by: step 4

Step 4: GAD1 gene expression is stimulated by MECP2
GAD1 gene [nucleoplasm] => PXLP-K405-GAD1 [clathrin-sculpted gamma-aminobutyric acid transport vesicle membrane]
Activated by: MECP2:GAD1 gene [nucleoplasm] (active unit: MECP2)
Based on studies in mice, MECP2 directly stimulates transcription of the GAD1 (GAD67) gene, encoding glutamate decarboxylase, an enzyme involved in GABA synthesis (Chao et al. 2010).
Where:
  PXLP-K405-GAD1: with N6-pyridoxal phosphate-L-lysine at 405
References, PMID: 21068835

Genes (3): GAD1, GAD2, MECP2